Organisms with evidence: Acinetobacter baumannii, Acinetobacter baumannii AYE, Pseudomonas aeruginosa PAO1, Sinorhizobium meliloti 1021, Halomonas elongata DSM 2581, Vibrio cholerae, Acinetobacter calcoaceticus, Acinetobacter haemolyticus
Source: MetaCyc
The source copy stores no step order; order and directions below are inferred from shared metabolites.

Reaction steps:
1. L-aspartate 4-semialdehyde + L-glutamate <=> L-2,4-diaminobutanoate + 2-oxoglutarate (EC 2.6.1.76)
   enzyme: diaminobutyrate aminotransferase [Acinetobacter baumannii], encoded by dat (P56744)
   enzyme: diaminobutyrate—2-oxoglutarate transaminase [Acinetobacter baumannii AYE], encoded by dat (B0VCM6); cofactors: pyridoxal 5'-phosphate
   enzyme: L-2,4-diaminobutyrate:2-ketoglutarate 4-aminotransferase [Pseudomonas aeruginosa], encoded by pvdH (Q9I168)
   enzyme: diaminobutyrate--2-oxoglutarate transaminase [Sinorhizobium meliloti], encoded by rhbA (RA1258)
   enzyme: diaminobutyrate-2-oxoglutarate transaminase [Halomonas elongata DSM 2581], encoded by ectB (HELO_2589); cofactors: pyridoxal 5'-phosphate; activated by K+
   enzyme: L-2,4-diaminobutyrate aminotransferase [Vibrio cholerae], encoded by VC1625 (D0WZF8)
2. H+ + L-2,4-diaminobutanoate => propane-1,3-diamine + CO2 (EC 4.1.1.86)
   enzyme: L-2,4-diaminobutyrate decarboxylase [Sinorhizobium meliloti], encoded by rhbB (RA1259)
   enzyme: diaminobutyrate decarboxylase [Acinetobacter baumannii AYE], encoded by ddc (B0VCM7); cofactors: pyridoxal 5'-phosphate
   enzyme: L-2,4-diaminobutyrate decarboxylase [Vibrio cholerae], encoded by VC1625 (D0WZF8)
   enzyme: L-2,4-diaminobutyrate decarboxylase [Acinetobacter calcoaceticus], encoded by ddc (D0S1M8); cofactors: pyridoxal 5'-phosphate; activated by Ca2+ (allosteric)
3. propane-1,3-diamine + oxygen + NADPH => N-(3-aminopropyl)hydroxylamine + H2O + NADP+ (EC 1.14.13.M65)
   enzyme: 1,3-diaminopropane N-monooxygenase [Acinetobacter haemolyticus], encoded by acbB (I0IVM8)
   enzyme: 1,3-diaminopropane N-monooxygenase [Acinetobacter baumannii AYE], encoded by bfnB (B0VDT7)
   enzyme: 1,3-diaminopropane N-monooxygenase [Sinorhizobium meliloti], encoded by rhbE (RA1262)
4. decanoyl-CoA + N-(3-aminopropyl)hydroxylamine => N3-decanoyl-N3-hydroxy-1,3-diaminopropane + coenzyme A (EC 2.3.1.-)
   enzyme: N-(3-aminopropyl)hydroxylamine N-decanoyltransferase, gene not recorded (protein N-(3-aminopropyl)hydroxylamine N-acyltransferase)
   enzyme: N-(3-aminopropyl)hydroxylamine N-decanoyltransferase [Acinetobacter baumannii AYE], encoded by bfnL
5. N3-decanoyl-N3-hydroxy-1,3-diaminopropane + citrate + ATP => N1-citryl-N3-decanoyl-N3-hydroxy-1,3-diaminopropane + AMP + diphosphate + H+ (EC 6.3.2.-)
   enzyme: N3-decanoyl-N3-hydroxy-1,3-diaminopropane--citrate ligase [Acinetobacter baumannii AYE], encoded by bfnA (B0VDT8)
6. L-2,4-diaminobutanoate + N1-citryl-N3-decanoyl-N3-hydroxy-1,3-diaminopropane + ATP => N5-2,4-diaminobutanoate-N1-citryl-N3-decanoyl-N3-hydroxy-1,3-diaminopropane + AMP + diphosphate + H+ (EC 6.3.2.-)
   enzyme: 2,4-diaminobutanoate--N1-citryl-N3-decanoyl-N3-hydroxy-1,3-diaminopropane ligase [Acinetobacter baumannii AYE], encoded by bfnD (B0VDT5)
   follows step 1
7. N5-2,4-diaminobutanoate-N1-citryl-N3-decanoyl-N3-hydroxy-1,3-diaminopropane + 2-oxoglutarate + ATP => baumannoferrin B + AMP + diphosphate + H+ (EC 6.3.2.-)
   enzyme: baumannoferrin B synthase [Acinetobacter baumannii AYE], encoded by bfnE (B0VDT4)
8. (2E)-dec-2-enoyl-CoA + N-(3-aminopropyl)hydroxylamine => N3-dec-2-enoyl-N3-hydroxy-1,3-diaminopropane + coenzyme A (EC 2.3.1.-)
   enzyme: N-(3-aminopropyl)hydroxylamine N-decenoyltransferase, gene not recorded (protein N-(3-aminopropyl)hydroxylamine N-acyltransferase)
   enzyme: N-(3-aminopropyl)hydroxylamine N-decenoyltransferase [Acinetobacter baumannii AYE], encoded by bfnL
   follows step 3
9. N3-dec-2-enoyl-N3-hydroxy-1,3-diaminopropane + citrate + ATP => N1-citryl-N3-dec-2-enoyl-N3-hydroxy-1,3-diaminopropane + AMP + diphosphate + H+ (EC 6.3.2.-)
   enzyme: N3-dec-2-enoyl-N3-hydroxy-1,3-diaminopropane--citrate ligase [Acinetobacter baumannii AYE], encoded by bfnA (B0VDT8)
10. L-2,4-diaminobutanoate + N1-citryl-N3-dec-2-enoyl-N3-hydroxy-1,3-diaminopropane + ATP => N5-2,4-diaminobutanoate-N1-citryl-N3-dec-2-enoyl-N3-hydroxy-1,3-diaminopropane + AMP + diphosphate + H+ (EC 6.3.2.-)
   enzyme: 2,4-diaminobutanoate--N1-citryl-N3-dec-2-enoyl-N3-hydroxy-1,3-diaminopropane ligase [Acinetobacter baumannii AYE], encoded by bfnD (B0VDT5)
   follows step 1
11. N5-2,4-diaminobutanoate-N1-citryl-N3-dec-2-enoyl-N3-hydroxy-1,3-diaminopropane + 2-oxoglutarate + ATP => baumannoferrin A + AMP + diphosphate + H+ (EC 6.3.2.-)
   enzyme: baumannoferrin A synthase [Acinetobacter baumannii AYE], encoded by bfnE (B0VDT4)

Genes (14): dat, pvdH, rhbA, ectB, VC1625, rhbB, ddc, acbB, bfnB, rhbE, bfnL, bfnA, bfnD, bfnE

The pathway described above is: baumannoferrin biosynthesis

Identifier: PWY-7988
Pathway class: Siderophore and Metallophore Biosynthesis
Expected taxonomic range: Bacteria
